# PAIP1-YBX2 complex

Organism: Homo sapiens
Source: CORUM
Cell line: HEK293 cells
Purification: anti tag coimmunoprecipitation; fluorescence microscopy
Reference: PMID 30295753

PAIP1 regulates the translation of YBX2-masked mRNAs during spermiogenesis by formation of the PAIP1-YBX2 complex.

Subunits (2):
- PAIP1 (poly(A) binding protein interacting protein 1): Polyadenylate-binding protein-interacting protein 1
- YBX2 (Y-box binding protein 2): Y-box-binding protein 2

Functions: translation activator activity
